S100a16 (MGI:MGI:1915110)
GO-CAM causal activity model. Organism: Mus musculus.

Annotated activities:
- S100a16 has calcium ion binding [PMID 17030513]
- S100a16 has identical protein binding; input S100a16 [PMID 17030513]
- S100a16 acts causally upstream of or within response to calcium ion [PMID 17030513]
Other statements:
- S100a16 (located in cytoplasm (part of brain)) [PMID 17030513]
- S100a16 (located in nucleolus) [PMID 17030513]
- S100a16 (located in nucleus (part of brain)) [PMID 17030513]